Target: TBC1D15
Organism: Homo sapiens
Identifier: Q8TC07
Protein name: TBC1 domain family member 15

Regulation collected from pathway and interaction resources:
FIS1 (Mitochondrial fission 1 protein) activates TBC1D15 [HINT, KEGG; PMID 23077178, 33961781]
FOXP3 (Forkhead box protein P3) regulates transcription of TBC1D15 [HTRIdb; PMID 20554955]
Binding partners, no direction known: CEP63 [HuRI, IntAct; PMID 21516116, 25416956]; GABARAP [SPIKE; PMID 20562859]; OPTN [HuRI, IntAct; PMID 25416956, 32296183, 32814053]

Intercellular roles and location: ecm, intracellular